Text mining of the figure suggests these Homo sapiens genes: GOPC, EIF2A, MAVS, IRGM, ATG12, BAX, TIA1, ELF3

Caption: A diagram of host factors involved in MeV inducible stress granule formation and autophagy. The C protein suppresses the activation of PKR, so a mutant MeV lacking C protein expression rather than the wild-type MeV induces the stress granule (SG) formation. The N protein binds to the eIF3-p40 and then promotes SG formation. As a suppresser of PKR, ADAR1 suppresses the PKR-dependent SG formation. The infection of Edmonston-MeV strain initiates an early but transient autophagy wave via the engagement of CD46-Cyt-1 in a Golgi-associated PDZ and coiled-coil motif-containing protein (GOPC)-dependent pathway. Moreover, the expression of C protein can induce an autophagic signaling in an immunity-related GTPase M (IRGM)-dependent manner. The expression of H and F proteins in cells expressing one of the cellular receptors is also sufficient to induce autophagy. The Edmonston-MeV strain also exploits the selective mitophagy via recognition of damaged mitochondria by autophagic receptor SQSTM1, resulting in the degradation of mitochondrion-tethered mitochondrial antiviral-signaling protein (MAVS) and subsequent attenuation of RIG-I/MDA5-mediated responses. The arrows indicate the activation of innate immune responses while the T-ended arrows indicate the repression by MeV.
Paper: Host–Pathogen Interactions in Measles Virus Replication and Anti-Viral Immunity. Yanliang Jiang, et al. Viruses. 2016 Nov;8(11):308. PMC5127022, F3
Pathway figure: A diagram of host factors involved in MeV inducible stress granule formation and autophagy
